Automatic matches of the figure's words to Homo sapiens gene names (unchecked): AXL, GRB2, EGFR, STAT3, SRC, MYC, PDK1, NTRK1, PTEN, MTOR, ALK, RET, ROS1

Caption: Molecular mechanisms of acquired resistance. The mechanisms include target gene modification, parallel alternative pathway activation, downstream pathway activation, and histological/phenotypic transformation. Both amplification and mutation of receptor tyrosine kinases (RTKs) can induce downstream survival signaling pathways. Moreover, direct overexpression and/or mutation of components of downstream pathways can contribute to acquired resistance by promoting cancer cell survival
Paper: Emerging strategies to overcome resistance to third-generation EGFR inhibitors. Kunyu Shi, et al. J Hematol Oncol. 2022;15:94. PMC9287895, F3
Pathway figure: Emerging strategies to overcome resistance to third-generation EGFR inhibitors
